Cdc20:Phospho-APC/C mediated degradation of Cyclin A

Organism: Homo sapiens
Source: Reactome R-HSA-174184; GO: anaphase-promoting complex-dependent catabolic process (GO:0031145)

Parent pathway: APC:Cdc20 mediated degradation of cell cycle proteins prior to satisfation of the cell cycle checkpoint

Cyclin A, functions in mitosis as well as DNA replication and is degraded in the interim by the APC/C to permit normal chromosome segregation, cell division, and the onset of S phase (see Lukas and Bartek, 2004). Cyclin A is initially degraded early in mitosis by APC/C:Cdc20 when the spindle checkpoint is still active and degradation of securin and cyclin B is inhibited.
Evidence (PubMed): 15577895, 11285280

Steps in order:

Reaction 1: Association of Cyclin A with the APC/C
Cyclin A is believed to be recognized by the APC/C:Cdc20 complex through its D-box sequence, which is 10-20 residues longer than the D-box of cyclin B (Geley et al., 2001).
Reaction: Cyclin A:phospho-Cdc2(Thr 161) complex + MCC:APC/C complex → Cdc2:Cyclin A:MCC:APC/C complex
Takes place in: cytosol
Where:
  Cyclin A:phospho-Cdc2(Thr 161) complex = complex of CCNA, p-T161-CDK1
  CCNA = any of CCNA1, CCNA2
  p-T161-CDK1: with O-phospho-L-threonine at 161
  MCC:APC/C complex = complex of phosphorylated anaphase promoting complex (APC/C), hBUBR1:hBUB3:MAD2*:CDC20 complex
  phosphorylated anaphase promoting complex (APC/C) = complex of UBE2C, UBE2S, ANAPC4, ANAPC10, ANAPC16, CDC16, UBE2D1, ANAPC15, ANAPC2, ANAPC1, UBE2E1, ANAPC7, CDC27, CDC23, Cdc26, ANAPC11, ANAPC5
  hBUBR1:hBUB3:MAD2*:CDC20 complex = complex of CDC20, BUB1B, BUB3, Activated MAD2L1
  Cdc2:Cyclin A:MCC:APC/C complex = complex of Cyclin A:phospho-Cdc2(Thr 161) complex, MCC:APC/C complex
Evidence (PubMed): 10679238, 11285280
Follows, from another pathway: Binding of the MCC complex to the APC/C complex (in Inactivation of APC/C via direct inhibition of the APC/C complex)
Followed by: step 2

Reaction 2: Ubiquitination of Cyclin A by APC/C:Cdc20 complex
Rape et al. have recently demonstrated that the order in which APC/C targeted proteins are degraded is determined by the processivity of multiubiquitination of these substrates. Processive substrates acquire a polyubiquitin chain upon binding to the APC/C once and are degraded. Distributive substrates bind, dissociate and reassociate with the APC/C multiple times before acquiring an ubiquitin chain of sufficient length to insure degradation. In addition, distributive substrates that dissociate from the APC/C with short ubiquitin chains are targeted for deubiquitination (Rape et al., 2006). Paradoxically, although the multiubiquitination of cyclin A is distributive and later substrates of APC-Cdc20 such as Securin are processive (Rape et al., 2006), Cyclin A is degraded prior to Securin and Cyclin B. The mechanisms insuring this order have not yet be determined.
Reaction: Cdc2:Cyclin A:MCC:APC/C complex + 4 ubiquitin → multiubiquitinated Cyclin A associated with MCC:APC/C complex
Takes place in: cytosol
Catalysed by: MCC:APC/C complex, ubiquitin-protein transferase activity (active unit: phosphorylated anaphase promoting complex (APC/C)) (EC 6.3.2.19)
Where:
  ubiquitin = any of RPS27A(1-76), UBA52(1-76), UBB(1-76), UBB(77-152), UBB(153-228), UBC(1-76), UBC(77-152), UBC(153-228), UBC(229-304), UBC(305-380), UBC(381-456), UBC(457-532), UBC(533-608), UBC(609-684)
  multiubiquitinated Cyclin A associated with MCC:APC/C complex = complex of Cdc2:Cyclin A:MCC:APC/C complex, 4 ubiquitin
Evidence (PubMed): 11285280, 16413484
Follows, from another pathway: Binding of the MCC complex to the APC/C complex (in Inactivation of APC/C via direct inhibition of the APC/C complex)
Followed by: step 3

Reaction 3: Degradation multiubiquitinated Cyclin A
Following multiubiquitination, Cyclin A is targeted for destruction by the 26S proteasome.
Reaction: multiubiquitinated Cyclin A associated with MCC:APC/C complex → MCC:APC/C complex + p-T161-CDK1 + 4 ubiquitin
Takes place in: cytosol
Catalysed by: 26S proteasome, endopeptidase activity
Where:
  26S proteasome = complex of 20S CP, 19S regulatory particle
  20S CP = complex of 2 20S CP inner ring, 2 20S CP outer ring
  20S CP inner ring = complex of PSMB3, PSMB7, PSMB5, PSMB6, PSMB4, PSMB2, PSMB1
  20S CP outer ring = complex of PSMA6, PSMA3, PSMA7, PSMA1, PSMA5, PSMA2, PSMA4
  19S regulatory particle = complex of 19S RP lid, 19S RP base
  19S RP lid = complex of PSMD8, LP2
  LP2 = complex of 19S RP Lid Module 1, 19S RP LP3
  19S RP Lid Module 1 = complex of PSMD11, RPN8:RPN5:RPN9:RPN11
  RPN8:RPN5:RPN9:RPN11 = complex of PSMD14, PSMD7, PSMD12, PSMD13
  19S RP LP3 = complex of PSMD6, PSMD3, SEM1
  19S RP base = complex of ADRM1, PSMD1, RPT5:RPT4, PSMC2:PSMC1:PSMD2, RPT3:RPT6
  RPT5:RPT4 = complex of PSMC6, PSMC3
  PSMC2:PSMC1:PSMD2 = complex of RPT1:RPT2, PSMD2
  RPT1:RPT2 = complex of PSMC1, PSMC2
  RPT3:RPT6 = complex of PSMC5, PSMC4
Evidence (PubMed): 11285280
Leads on, in another pathway, to: Activation of APC/C:Cdc20 by dissociation of Cdc20:phospho-APC/C from Cdc20:phospho-APC/C:Mad2:Bub3:BubR1 (in APC/C:Cdc20 mediated degradation of mitotic proteins)

Genes (60): ADRM1, ANAPC1, ANAPC10, ANAPC11, ANAPC15, ANAPC16, ANAPC2, ANAPC4, ANAPC5, ANAPC7, BUB1B, BUB3, CCNA1, CCNA2, CDC16, CDC20, CDC23, CDC26, CDC27, CDK1, MAD2L1, PSMA1, PSMA2, PSMA3, PSMA4, PSMA5, PSMA6, PSMA7, PSMB1, PSMB2, PSMB3, PSMB4, PSMB5, PSMB6, PSMB7, PSMC1, PSMC2, PSMC3, PSMC4, PSMC5, PSMC6, PSMD1, PSMD11, PSMD12, PSMD13, PSMD14, PSMD2, PSMD3, PSMD6, PSMD7, PSMD8, RPS27A, SEM1, UBA52, UBB, UBC, UBE2C, UBE2D1, UBE2E1, UBE2S